Snord21 (MGI:MGI:102855)
GO-CAM causal activity model. Organism: Mus musculus.

Annotated activities:
- Snord21 has no recorded biological process [no data found: GO_REF:0000015]
- Snord21 has no recorded molecular function [no data found: GO_REF:0000015]
Other statements:
- Snord21 (located in nucleolus) [direct assay: PMID 7937132]